Escherichia coli serotype O:52 O antigen (cpd46178) in ModelSEED biochemistry

formula C109H181NO44P2R, charge -2; SMILES CO[C@@H]1[C@@H](O)[C@@H](O*O[C@@H]2[C@@H](O)[C@H](O[C@@H]3[C@H](O)[C@H](O[C@@H]4[C@@H](O)[C@H](O[C@@H]5[C@H](O)[C@H](O[C@@H]6[C@@H](O)[C@H](O[C@@H]7[C@H](O)[C@H](O[C@H]8[C@H](O)[C@@H](CO)O[C@H](OP(=O)([O-])OP(=O)([O-])OC/C=C(/C)CC/C=C(/C)CC/C=C(/C)CC/C=C(/C)CC/C=C(/C)CC/C=C(/C)CC/C=C(/C)CC/C=C(/C)CC/C=C(\C)CC/C=C(\C)CCC=C(C)C)[C@@H]8NC(C)=O)O[C@H](CCO)[C@H]7O)O[C@H]6C(C)O)O[C@H](CCO)[C@H]5O)O[C@H]4C(C)O)O[C@H](CCO)[C@H]3O)O[C@H]2C(C)O)O[C@H]1C(C)O

Synonyms: beta-3-O-methyl-L-Fuc-(1->3)-[beta-D-Fucf-(1->3)-beta-6DManHep-(1->3)]n-alpha-D-GlcNAc-PP-undecaprenol; beta-3-O-methyl-L-fucoyranosyl-(1->3)-[beta-D-fucofuranosyl-(1->3)-beta-6-deoxy-D-manno-heptosyl-(1->3)]n-N-acetyl-alpha-D-glucosaminyl-diphospho-ditrans,octacis-undecaprenol

MetaCyc CPD-24309

Formed in:
- H2O [inside] + ATP [outside] + Escherichia coli serotype O:52 O antigen [inside] => ADP [inside] + Phosphate [inside] + H+ [inside] + Escherichia coli serotype O:52 O antigen [outside] (rxn59358)
- S-Adenosyl-L-methionine + alpha-D-Fucf-(1->3)-[beta-D-Fucf-(1->3)-beta-6DManHep-(1->3)]n-alpha-D-GlcNAc-PP-undecaprenol <=> S-Adenosyl-homocysteine + H+ + Escherichia coli serotype O:52 O antigen (rxn59802)